Organism: Bos taurus
Type: enzyme
EC: 1.6.2.2
General function: Coenzyme transport and metabolism
Specific function: NADH-cytochrome b5 reductases are involved in desaturation and elongation of fatty acids, cholesterol biosynthesis, drug metabolism, and, in erythrocyte, methemoglobin reduction.

## Associated metabolites
NAD; FAD; NADH

Protein: NADH-cytochrome b5 reductase 1 (gene CYB5R1, UniProt Q3MHW9, BMDBP00866)